Relations of Homo sapiens MIR323A in Comparative Toxicogenomics Database, through Pathway Commons

MIR323A is affected by Resveratrol [PMID 20637737, 23557933]; methylisothiazolinone [PMID 31629900]; sodium arsenite [PMID 34032870]; zirconium atom [PMID 27611787].